Pathway figure: Notch-Delta-Jagged signaling
Paper: Notch Signaling-Induced Oscillatory Gene Expression May Drive Neurogenesis in the Developing Retina. Dmitry Ivanov. Front Mol Neurosci. 2019;12:226. PMC6761228, F1
Candidate Homo sapiens genes, from OCR of the figure and alias matching: NOTCH1, JAG1, NOTCH4, HES1, NOTCH3, NOTCH2

Caption: Notch-Delta-Jagged signaling. (A) The Notch pathway is activated when the Notch receptor of one cell interacts with the ligand of a neighboring cell leading to cleavage of the Notch intracellular domain (NICD) and its release into the cytoplasm. NICD acts as a transcription factor and controls the expression of many genes, including Notch receptors and ligands. However, while it directly activates the expression of Notch receptors, the Jag1 ligand, and transcription factor Hes1 (which acts as an inhibitor of any gene expression), it indirectly inhibits Dll1 expression through Hes1. The special family of fringe proteins (Lfng and Mfng) increases the Notch receptor’s affinity to bind to Dll1 and decreases it for Jag1, thus promoting lateral inhibition over lateral induction. (B) Jag1/Notch signaling forms a double positive feedback loop between the two neighboring cells and forces them to adopt the same fate/phenotype: high expressions of the Notch receptor, Jag1, Hes1, and low Dll1 expression. The Jag1/Notch cells both send (due to Jag1 ligands) and receive (due to Notch receptors) signals [a so-called hybrid Sender/Receiver (S/R) phenotype]. The mechanism that promotes this phenotype is known as lateral induction. (C) Dll1/Notch signaling causes a double-negative feedback loop between the two neighboring cells promoting them to acquire two opposite fates/phenotypes (a “salt-and pepper” pattern): Sender (S; high Dll1; low Notch, Hes1, and Jag1) and Receiver (R; high Notch and Hes1; low Dll1 and Jag1). The mechanism that promotes the two opposite fates/phenotypes is known as lateral inhibition.
